MIR136: innate immunity interactions
Curated in InnateDB. Organism: Homo sapiens.

- DDX58 interacts with MIR136 (physical association; MIR136 rna). anti tag coimmunoprecipitation, epithelial cell, kidney, PMID 26450567
- MIR136 interacts with IL6 (transcriptional regulation; MIR136 rna, IL6 rna). enzymatic study, epithelial cell, embryonic kidney cell line, PMID 26450567